Curated chemical-gene interactions, Comparative Toxicogenomics Database
Organism: Homo sapiens

Interactions in context:
- NEIL1 protein affects the metabolism of the compound (PMID 17389588)

Compound: 4,6-diamino-5-N-formamidopyrimidine (MeSH C039544)
